MT2A (metallothionein 2A)
Signalling relations curated in SPIKE. Organism: Homo sapiens.

Upstream: AR activates (+) MT2A by transcription regulation [Massie 2007, PMID 17721441]
Interacts with: PRKD1 (Y2H) [PMID 17145710]; EOLA1 (Y2H) [PMID 17145710]; SPINK7 (Y2H) [PMID 17145710]; GPR50 [PMID 16778767]